An enzyme

Reaction
* ADP-L-glycero-beta-D-manno-heptose + an alpha-Hep-(1->5)-[alpha-Kdo-(2->4)]-alpha-Kdo-(2->6)-[lipid A] = ADP + an alpha-Hep-(1->3)-alpha-Hep-(1->5)-[alpha-Kdo-(2->4)]-alpha-Kdo-(2->6)-[lipid A]

Reactions in KEGG
* ADP-L-glycero-beta-D-manno-heptose + G06499 <=> ADP + G13207 (R13004)

Substrates
* ADP-L-glycero-beta-D-manno-heptose; alpha-Hep-(1->5)-[alpha-Kdo-(2->4)]-alpha-Kdo-(2->6)-[lipid A]

Products
* ADP; alpha-Hep-(1->3)-alpha-Hep-(1->5)-[alpha-Kdo-(2->4)]-alpha-Kdo-(2->6)-[lipid A]

This enzyme is lipopolysaccharide heptosyltransferase II.
EC 2.4.99.24
Class: Transferases > Glycosyltransferases > Transferring other glycosyl groups
Systematic name: ADP-L-glycero-beta-D-manno-heptose:an alpha-L-glycero-D-manno-heptosyl-(1->5)-[alpha-Kdo-(2->4)]-alpha -Kdo-(2->6)-[lipid A] 3-alpha-heptosyltransferase
Also called: HepII; rfaF (gene name); WaaF; heptosyltransferase II

Comment
* The enzyme catalyses a glycosylation step in the biosynthesis of the inner core oligosaccharide of the lipopolysaccharide (endotoxin) of some Gram-negative bacteria.

Orthologs
* lipopolysaccharide heptosyltransferase II (waaF, rfaF, K02843): E. coli waaF

History
* EC 2.4.99.24 created 2022

References
* Allen AG et al. Identification and cloning of waaF (rfaF) from Bordetella pertussis and use to generate mutants of Bordetella spp. with deep rough lipopolysaccharide. J Bacteriol 180:35-40 (1998) PMID:9422589
* Bauer BA et al. Characterization of a WaaF (RfaF) homolog expressed by Haemophilus ducreyi. Infect Immun 67:899-907 (1999) PMID:9916106
* Gronow S et al. Comparative functional characterization in vitro of heptosyltransferase I (WaaC) and II (WaaF) from Escherichia coli. Eur J Biochem 267:6602-11 (2000) PMID:11054112
* Gronow S et al. Characterization of the physiological substrate for lipopolysaccharide heptosyltransferases I and II. J Endotoxin Res 7:263-70 (2001) PMID:11717579
* Oldfield NJ et al. Characterization of the Campylobacter jejuni heptosyltransferase II gene, waaF, provides genetic evidence that extracellular polysaccharide is lipid A core independent. J Bacteriol 184:2100-7 (2002) PMID:11914340
